Ortholog: G2/mitotic-specific cyclin-B1
KEGG ortholog K05868
Symbol: CCNB1

Pathways:
- FoxO signaling pathway (map04068)
- Cell cycle (map04110)
- Oocyte meiosis (map04114)
- p53 signaling pathway (map04115)
- Cellular senescence (map04218)
- Progesterone-mediated oocyte maturation (map04914)
- Human immunodeficiency virus 1 infection (map05170)

Functional classification:
- KEGG Orthology (KO) > Brite Hierarchies > Protein families: genetic information processing > DNA replication proteins
- KEGG Orthology (KO) > Brite Hierarchies > Protein families: genetic information processing > Chromosome and associated proteins
- DNA replication proteins > Eukaryotic type > DNA Replication Termination Factors > Prevention of re-replication factors
- Chromosome and associated proteins > Eukaryotic type > Centrosome formation proteins > Cyclins

Genes in model organisms:
- Homo sapiens (human): CCNB3, CCNB1, CCNB2
- Mus musculus (house mouse): Ccnb1, Ccnb1-ps
- Caenorhabditis elegans (nematode): cyb-2.2, cyb-2.1, cyb-1
- Rattus norvegicus (rat): Ccnb1
- Danio rerio (zebrafish): ccnb1l, ccnb1

Cross-references:
- TC: 1.I.1.1

References:
- Pines J and Hunter T. Isolation of a human cyclin cDNA: evidence for cyclin mRNA and protein regulation in the cell cycle and for interaction with p34cdc2. Cell 58:833-46 (1989) PMID:2570636
- Miyazaki T and Arai S. Two distinct controls of mitotic cdk1/cyclin B1 activity requisite for cell growth prior to cell division. Cell Cycle 6:1419-25 (2007) doi:10.4161/cc.6.12.4409
